Drug group: Mosapramine
KEGG drug group DG00905

Class
Neuropsychiatric agent
DG01478  Dopamine antagonist
DG01474  Dopamine D2-receptor antagonist
DG03200  Antipsychotic agent
DG01942  Iminobenzyl antipsychotic

Members
D08235  Mosapramine (INN)
D01548  Mosapramine hydrochloride (JAN)  <JP>

Comment
ATC code: N05AX10
